MNXR197117: reaction in the MetaNetX namespace

Reaction: myo-inositol + verbascose = galactinol + stachyose
Mass and charge balanced.
Compounds:
- myo-inositol (MNXM1105941; chebi:17268), C6H12O6, charge 0, SMILES O[C@H]1[C@H](O)[C@@H](O)[C@H](O)[C@@H](O)[C@H]1O
- verbascose (MNXM7880; chebi:28586), C30H52O26, charge 0, SMILES OC[C@H]1O[C@H](OC[C@H]2O[C@H](OC[C@H]3O[C@H](OC[C@H]4O[C@H](O[C@]5(CO)O[C@H](CO)[C@@H](O)[C@@H]5O)[C@H](O)[C@@H](O)[C@@H]4O)[C@H](O)[C@@H](O)[C@H]3O)[C@H](O)[C@@H](O)[C@H]2O)[C@H](O)[C@@H](O)[C@H]1O
- galactinol (MNXM1371207; metacycM:CPD-458), C12H22O11, charge 0, SMILES OC[C@H]1O[C@H](O[C@H]2[C@H](O)[C@H](O)[C@H](O)[C@@H](O)[C@@H]2O)[C@H](O)[C@@H](O)[C@H]1O
- stachyose (MNXM729340; chebi:17164), C24H42O21, charge 0, SMILES OC[C@H]1O[C@H](OC[C@H]2O[C@H](OC[C@H]3O[C@H](O[C@]4(CO)O[C@H](CO)[C@@H](O)[C@@H]4O)[C@H](O)[C@@H](O)[C@@H]3O)[C@H](O)[C@@H](O)[C@H]2O)[C@H](O)[C@@H](O)[C@H]1O
EC numbers: 2.4.1

The same reaction in each source database:
- MetaCyc RXN-8284: stachyose + galactinol => verbascose + myo-inositol
